Curated chemical-gene interactions, Comparative Toxicogenomics Database
Organism: Homo sapiens

The compound results in increased methylation of gene:
- IL1B, SERPINE1 (PMID 30116142)

The compound binds to protein:
- MMACHC (PMID 19700356)
- MTR (PMID 17477549)

The compound results in decreased expression of mRNA:
- ABCB1 (PMID 17982279)

The compound results in decreased expression of protein:
- ABCB1 (PMID 17982279)

The compound affects the expression of protein modified form:
- HBA1 (PMID 2299304)

The compound affects the glycosylation of protein:
- HBA1 (PMID 2299304)

The compound results in decreased activity of protein:
- MAOB (PMID 7430361)

The compound analog binds to protein:
- MMACHC (PMID 19700356)

The compound results in increased activity of protein:
- MTR (PMID 17982279)

Interactions in context:
- the compound inhibits the reaction [Methotrexate results in increased expression of ABCB1 mRNA] (PMID 17982279)
- ABCD4 protein affects the metabolism of the compound (PMID 22922874)
- Folic Acid promotes the reaction [the compound promotes the reaction [AS3MT protein results in increased methylation of Arsenic]] (PMID 20049124)
- the compound promotes the reaction [AS3MT protein results in increased methylation of Arsenic] (PMID 20049124)
- [Choline co-treated with the compound co-treated with Folic Acid] results in decreased expression of CD40 mRNA (PMID 30116142)
- [Folic Acid co-treated with Riboflavin co-treated with Vitamin B 6 co-treated with the compound] results in decreased expression of CRP protein (PMID 16517955)
- [Vitamin E co-treated with Ascorbic Acid co-treated with Folic Acid co-treated with Riboflavin co-treated with Vitamin B 6 co-treated with the compound] results in decreased expression of CRP protein (PMID 16517955)
- [Vitamin B 6 co-treated with the compound co-treated with Folic Acid] inhibits the reaction [[Air Pollutants results in increased abundance of Particulate Matter] which results in increased expression of DDIT3 protein] (PMID 37263574)
- the compound affects the reaction [FOLH1 gene SNP affects the susceptibility to and affects the metabolism of Arsenic] (PMID 29459232)
- FUT2 gene polymorphism affects the abundance of the compound (PMID 18776911)
- 3-(4-Amino-5-cyclopropylpyrimidine-2-yl)-1-(2-fluorobenzyl)-1H-pyrazolo(3,4-b)pyridine promotes the reaction [the compound results in increased activity of [GUCY1A1 protein binds to GUCY1B1 protein]] (PMID 22171090)
- the compound results in increased activity of [GUCY1A1 protein binds to GUCY1B1 protein] (PMID 22171090)
- [Vitamin B 6 co-treated with the compound co-treated with Folic Acid] inhibits the reaction [[Air Pollutants results in increased abundance of Particulate Matter] which results in increased expression of HAVCR1 protein] (PMID 37263574)
- [Vitamin B 6 co-treated with the compound co-treated with Folic Acid] inhibits the reaction [[Air Pollutants results in increased abundance of Particulate Matter] which results in decreased expression of HMOX1 protein] (PMID 37263574)
- [Vitamin B 6 co-treated with the compound co-treated with Folic Acid] inhibits the reaction [[Air Pollutants results in increased abundance of Particulate Matter] which results in increased expression of HSPA5 protein] (PMID 37263574)
- [Choline co-treated with the compound co-treated with Folic Acid] results in decreased expression of IL1B mRNA (PMID 30116142)
- [Choline co-treated with the compound co-treated with Folic Acid] results in decreased secretion of IL1B protein (PMID 30116142)
- [Choline co-treated with the compound co-treated with Folic Acid] results in increased methylation of IL1B gene (PMID 30116142)
- the compound inhibits the reaction [O(2)-(2,4-dinitrophenyl) 1-((4-ethoxycarbonyl)piperazin-1-yl)diazen-1-ium-1,2-diolate results in increased phosphorylation of MAPK1 protein] (PMID 14566972)
- MMACHC protein mutant form results in decreased metabolism of the compound (PMID 19700356)
- MMACHC protein results in increased metabolism of the compound (PMID 19700356)
- [Vitamin B 6 co-treated with the compound co-treated with Folic Acid] inhibits the reaction [[Air Pollutants results in increased abundance of Particulate Matter] which results in increased expression of NCF1 protein] (PMID 37263574)
- [Vitamin B 6 co-treated with the compound co-treated with Folic Acid] inhibits the reaction [[Air Pollutants results in increased abundance of Particulate Matter] which results in decreased expression of NFE2L2 protein] (PMID 37263574)
- [Vitamin B 6 co-treated with the compound co-treated with Folic Acid] inhibits the reaction [[Air Pollutants results in increased abundance of Particulate Matter] which results in decreased expression of NQO1 protein] (PMID 37263574)
- [Choline co-treated with the compound co-treated with Folic Acid] results in increased expression of SERPINE1 mRNA (PMID 30116142)
- [Choline co-treated with the compound co-treated with Folic Acid] results in increased methylation of SERPINE1 gene (PMID 30116142)
- TCN2 protein binds to and results in increased uptake of the compound (PMID 14632784)
- [Choline co-treated with the compound co-treated with Folic Acid] results in decreased expression of TNF mRNA (PMID 30116142)
- [Choline co-treated with the compound co-treated with Folic Acid] results in decreased secretion of TNF protein (PMID 30116142)

Effects on cell and tissue processes:
- the compound inhibits the reaction [O(2)-(2,4-dinitrophenyl) 1-((4-ethoxycarbonyl)piperazin-1-yl)diazen-1-ium-1,2-diolate results in decreased cell population proliferation], in Liver, Cell Line, Tumor (PMID 14566972)
- [Choline co-treated with the compound co-treated with Folic Acid] affects DNA methylation on cytosine within a CG sequence, in THP-1 Cells (PMID 30116142)
- [[Choline co-treated with the compound co-treated with Folic Acid] affects DNA methylation on cytosine within a CG sequence] which results in increased methylation of IL1B gene, in THP-1 Cells (PMID 30116142)
- [[Choline co-treated with the compound co-treated with Folic Acid] affects DNA methylation on cytosine within a CG sequence] which results in increased methylation of SERPINE1 gene, in THP-1 Cells (PMID 30116142)
- [Folic Acid co-treated with Vitamin B 6 co-treated with the compound] inhibits the reaction [Particulate Matter results in decreased DNA methylation on cytosine within a CG sequence], in T-Lymphocytes, Helper-Inducer (PMID 28289216)
- [Folic Acid co-treated with Vitamin B 6 co-treated with the compound] inhibits the reaction [[Particulate Matter results in increased DNA methylation on cytosine within a CG sequence] which results in decreased methylation of CSNK1G2 gene], in T-Lymphocytes, Helper-Inducer (PMID 28289216)
- [Folic Acid co-treated with Vitamin B 6 co-treated with the compound] inhibits the reaction [[Particulate Matter results in increased DNA methylation on cytosine within a CG sequence] which results in decreased methylation of NDUFS7 promoter], in T-Lymphocytes, Helper-Inducer (PMID 28289216)
- [Folic Acid co-treated with Vitamin B 6 co-treated with the compound] inhibits the reaction [[Particulate Matter results in increased DNA methylation on cytosine within a CG sequence] which results in decreased methylation of SATB2 gene], in T-Lymphocytes, Helper-Inducer (PMID 28289216)
- [Folic Acid co-treated with Vitamin B 6 co-treated with the compound] inhibits the reaction [[Particulate Matter results in increased DNA methylation on cytosine within a CG sequence] which results in increased methylation of CPO promoter], in T-Lymphocytes, Helper-Inducer (PMID 28289216)
- [Folic Acid co-treated with Vitamin B 6 co-treated with the compound] inhibits the reaction [[Particulate Matter results in increased DNA methylation on cytosine within a CG sequence] which results in increased methylation of DAXX gene], in T-Lymphocytes, Helper-Inducer (PMID 28289216)
- [Folic Acid co-treated with Vitamin B 6 co-treated with the compound] inhibits the reaction [[Particulate Matter results in increased DNA methylation on cytosine within a CG sequence] which results in increased methylation of GLI2 gene], in T-Lymphocytes, Helper-Inducer (PMID 28289216)
- [Folic Acid co-treated with Vitamin B 6 co-treated with the compound] inhibits the reaction [[Particulate Matter results in increased DNA methylation on cytosine within a CG sequence] which results in increased methylation of ZNF396 gene], in T-Lymphocytes, Helper-Inducer (PMID 28289216)
- the compound affects DNA methylation on cytosine within a CG sequence, in THP-1 Cells (PMID 30116142)
- [the compound affects DNA methylation on cytosine within a CG sequence] which results in increased methylation of IL1B gene, in THP-1 Cells (PMID 30116142)
- [the compound affects DNA methylation on cytosine within a CG sequence] which results in increased methylation of SERPINE1 gene, in THP-1 Cells (PMID 30116142)
- [Thimerosal results in decreased glutathione biosynthetic process] which results in decreased abundance of the compound, in Neural Stem Cells, Cell Line, Tumor (PMID 26989453)
- the compound affects mitochondrial DNA metabolic process, in T-Lymphocytes (PMID 28289216)
- [Folic Acid co-treated with Vitamin B 6 co-treated with the compound] inhibits the reaction [Particulate Matter results in decreased mitochondrial genome maintenance], in T-Lymphocytes, Helper-Inducer (PMID 28289216)
- [Vitamin B 6 co-treated with the compound co-treated with Folic Acid] inhibits the reaction [[Air Pollutants results in increased abundance of Particulate Matter] which results in increased negative regulation of nitric oxide biosynthetic process], in Kidney, Kidney Tubules, Proximal, Cell Line (PMID 37263574)
- the compound inhibits the reaction [[O(2)-(2,4-dinitrophenyl) 1-((4-ethoxycarbonyl)piperazin-1-yl)diazen-1-ium-1,2-diolate affects nitric oxide metabolic process] which results in increased abundance of Nitric Oxide], in Liver, Cell Line, Tumor (PMID 14566972)
- the compound promotes the reaction [Vinblastine results in increased positive regulation of cell death], in Hep G2 Cells (PMID 17982279)
- [Vitamin B 6 co-treated with the compound co-treated with Folic Acid] inhibits the reaction [[Air Pollutants results in increased abundance of Particulate Matter] which results in increased positive regulation of reactive oxygen species biosynthetic process], in Kidney, Kidney Tubules, Proximal, Cell Line (PMID 37263574)
- the compound affects the reaction [Particulate Matter affects regulation of heart rate], in Heart (PMID 18378616)
- the compound results in increased response to cobalamin (PMID 29459232)
- [the compound results in increased response to cobalamin] promotes the reaction [FOLH1 gene SNP affects the susceptibility to and affects the metabolism of Arsenic], in Urine (PMID 29459232)

Compound: Vitamin B 12 (MeSH D014805)
